Reaction: a 2-methoxy-6-(all-trans-polyprenyl)benzene-1,4-diol + 2 oxidized [2Fe-2S]-[ferredoxin] + H2O = a 2-methoxy-6-(all-trans-polyprenyl)phenol + 2 reduced [2Fe-2S]-[ferredoxin] + O2
Not balanced or not checked.
Compounds:
- a 2-methoxy-6-(all-trans-polyprenyl)benzene-1,4-diol (MNXM1088776; rheaP:10858)
- oxidized [2Fe-2S]-[ferredoxin] (MNXM1089881; rheaG:10000)
- H2O (WATER; mnx:WATER), H2O, charge 0, SMILES [H]O[H]
- a 2-methoxy-6-(all-trans-polyprenyl)phenol (MNXM1088965; rheaP:9551)
- reduced [2Fe-2S]-[ferredoxin] (MNXM1089882; rheaG:10001)
- O2 (MNXM735438; chebi:15379), O2, charge 0, SMILES O=O

The same reaction in each source database:
- Rhea: a 2-methoxy-6-(all-trans-polyprenyl)phenol + 2 reduced [2Fe-2S]-[ferredoxin] + O2 + 2 H(+) = a 2-methoxy-6-(all-trans-polyprenyl)benzene-1,4-diol + 2 oxidized [2Fe-2S]-[ferredoxin] + H2O

Names: 2-methoxy-6-polyprenylphenol 4-hydroxylase
EC numbers: 1.14.15.46 (2-methoxy-6-polyprenylphenol 4-hydroxylase)
Source identifiers: Rhea 81183
MetaNetX MNXR203313
